D-alanine--D-alanyl carrier protein ligase (gene DLTA, UniProt Q1J667, HMDBP13870); also called DCL, D-alanine--poly(phosphoribitol) ligase subunit 1, D-alanine-activating enzyme, DAE

Organism: Streptococcus pyogenes MGAS10750
EC: 6.2.1.54
Specific function: Catalyzes the first step in the D-alanylation of lipoteichoic acid (LTA), the activation of D-alanine and its transfer onto the D-alanyl carrier protein (Dcp) DltC. In an ATP-dependent two-step reaction, forms a high energy D-alanyl-AMP intermediate, followed by transfer of the D-alanyl residue as a thiol ester to the phosphopantheinyl prosthetic group of the Dcp. D-alanylation of LTA plays an important role in modulating the properties of the cell wall in Gram-positive bacteria, influencing the net charge of the cell wall.
Domains: AMP-binding (PF00501), DUF4009 (PF13193)

Pathways:
Cationic antimicrobial peptide (CAMP) resistance (map01503); D-Amino acid metabolism (map00470); lipoteichoic acid biosynthesis; Two-component system (map02020)

Associated metabolites:
Lipoteichoic acid

Gene Ontology:
Biological process: lipoteichoic acid biosynthetic process
Cellular component: cytoplasm
Molecular function: ATP binding; D-alanine [D-alanyl carrier protein] ligase activity

References:
PMID 16636287